Pathway figure: Ventral hippocampus metabolic networks differentially affected in susceptibility vs resilience
Paper: Chronic stress and antidepressant treatment alter purine metabolism and beta oxidation within mouse brain and serum. Peter J. Hamilton, et al. Sci Rep. 2020;10:18134. PMC7582177, F5

Caption: Ventral hippocampus metabolic networks differentially affected in susceptibility vs resilience. Red and blue arrows indicate regulation of metabolite levels observed across our datasets in resilient and susceptible animals, respectively. The test tube icon represents an alteration observed in serum samples, as these molecules are excreted in urine. The hyperactive pathway through these networks experienced by susceptible animals is highlighted in blue. Metabolite relationships were derived from KEGG database and the IUBMB-Sigma-Nicholson Metabolic Pathways Chart. Solid black arrows represent direct metabolic reactions. Yellow boxes represent basic cellular functions affected by key metabolites. Molecules that survived FDR correction are in bold. Molecules affected by imipramine treatment are italicized. PRPP, phosphoribosyl pyrophosphate; GAR, glycinamide ribonucleotide; FGAR, 5′-Phosphoribosyl-N-formylglycineamide; AICAR, 5-Aminoimidazole-4-carboxamide ribonucleotide; IMP, inosine monophosphate; IDP, inosine diphosphate; XMP, xanthosine monophosphate; sAMP, succinyl adenosine monophosphate; AMP, adenosine monophosphate; ADP, adenosine diphosphate; ATP, adenosine triphosphate.
